Curated chemical-gene interactions, Comparative Toxicogenomics Database
Organism: Xenopus laevis

The compound results in increased expression of mRNA:
- ALPI.2.L, CHGA.S, DLC.L, DLL1.L, HES1.L, HES4.L, JAG1.L, LGR5.L, LYZ.L, NOTCH1.S, OLFM4.L, VIL1.S (PMID 32041402)
- KLF9.L, POU5F3.L, PPARG.L, TUBB2B.S (PMID 22968643)
- MMP11.L, THIBZ.S (PMID 35164063)
- THRB (PMID 16290818)

The compound results in decreased expression of mRNA:
- SOX2.L, THIBZ.S (PMID 22968643)

Interactions in context:
- Dibenzazepines inhibits the reaction [the compound results in increased expression of ALPI.2.L mRNA] (PMID 32041402)
- the compound inhibits the reaction [Triiodothyronine results in increased expression of DIO3.L mRNA] (PMID 35164063)
- the compound binds to and results in increased activity of ESR2.L protein (PMID 33049310)
- Dibenzazepines inhibits the reaction [the compound results in increased expression of HES1.L mRNA] (PMID 32041402)
- Dibenzazepines inhibits the reaction [the compound results in increased expression of HES4.L mRNA] (PMID 32041402)
- the compound inhibits the reaction [Triiodothyronine results in increased expression of KLF9.L mRNA] (PMID 35164063)
- Dibenzazepines inhibits the reaction [the compound results in increased expression of LGR5.L mRNA] (PMID 32041402)
- Dibenzazepines promotes the reaction [the compound results in increased expression of LYZ.L mRNA] (PMID 32041402)
- the compound inhibits the reaction [Triiodothyronine results in increased expression of MMP11.L mRNA] (PMID 35164063)
- the compound inhibits the reaction [Triiodothyronine results in increased expression of MMP13L.S mRNA] (PMID 35164063)
- Dibenzazepines inhibits the reaction [the compound results in increased expression of OLFM4.L mRNA] (PMID 32041402)
- the compound inhibits the reaction [Triiodothyronine results in decreased expression of POU5F3.L mRNA] (PMID 22968643)
- the compound binds to and results in increased activity of PPARG protein (PMID 21561829)
- the compound inhibits the reaction [Triiodothyronine results in increased expression of THIBZ.S mRNA] (PMID 22968643, 35164063)
- the compound inhibits the reaction [Triiodothyronine binds to THRA protein] (PMID 22086976)
- the compound binds to and results in increased activity of THRA.L protein (PMID 33049310)
- the compound inhibits the reaction [Triiodothyronine results in increased expression of THRB mRNA] (PMID 16290818)
- the compound inhibits the reaction [Triiodothyronine results in increased expression of THRB.S mRNA] (PMID 35164063)
- Dibenzazepines inhibits the reaction [the compound results in increased expression of VIL1.S mRNA] (PMID 32041402)

Effects on cell and tissue processes:
- Dibenzazepines inhibits the reaction [the compound results in increased cell differentiation], in Intestines, Goblet Cells (PMID 32041402)
- the compound results in increased cell differentiation, in Intestines, Goblet Cells (PMID 32041402)
- Dibenzazepines inhibits the reaction [the compound results in increased cell population proliferation], in Intestines (PMID 32041402)
- the compound results in increased cell population proliferation, in Intestines (PMID 32041402)
- the compound affects mitotic cell cycle, in Embryo, Nonmammalian, Brain, Cell Nucleus (PMID 22968643)

Compound: tetrabromobisphenol A (MeSH C020806)
